# D-xylose reductase (NADH)
EC 1.1.1.430
Class: Oxidoreductases > Acting on the CH-OH group of donors > With NAD+ or NADP+ as acceptor
Systematic name: xylitol:NAD+ oxidoreductase
Also called: XYL1 (gene name) (ambiguous)

Reaction:
* xylitol + NAD+ = D-xylose + NADH + H+

Reactions in KEGG:
* Xylitol + NAD+ <=> D-Xylose + NADH + H+ (R09477)

Substrates:
* xylitol; NAD+

Products:
* D-xylose; NADH; H+

Comment:
* Xylose reductases catalyse the reduction of xylose to xylitol, the initial reaction in the fungal D-xylose degradation pathway. Most of the enzymes exhibit a strict requirement for NADPH (cf. EC 1.1.1.431, D-xylose reductase (NADPH)). Some D-xylose reductases have dual cosubstrate specificity, though they still prefer NADPH to NADH (cf. EC 1.1.1.307, D-xylose reductase [NAD(P)H]). The enzyme from Candida parapsilosis is a rare example of a xylose reductase that significantly prefers NADH, with Km and Vmax values for NADH being 10-fold lower and 10-fold higher, respectively, than for NADPH.

Orthologs:
* D-xylose reductase (XYL1, XYRA, K17743): budding yeast GRE3

History:
* EC 1.1.1.430 created 2022

References:
* Lee JK et al. Cloning and characterization of the xyl1 gene, encoding an NADH-preferring xylose reductase from Candida parapsilosis, and its functional expression in Candida tropicalis. Appl Environ Microbiol 69:6179-88 (2003) PMID:14532079
